A logical model


Species
- TBET: levels 0-1
- IFNG: levels 0-1
- GATA3: levels 0-1
- IL2: levels 0-1
- IL4: levels 0-1
- RORGT: levels 0-1
- IL21: levels 0-1
- FOXP3: levels 0-1
- TGFB: levels 0-1
- IL10: levels 0-1
- IL12e: levels 0-1
- IFNGe: levels 0-1
- IL2e: levels 0-1
- IL4e: levels 0-1
- IL21e: levels 0-1
- TGFBe: levels 0-1
- IL10e: levels 0-1
- IL27e: levels 0-1
- INSULIN: levels 0-1

Logical rules
- TBET: level 1 if (IFNG = 1 or IL12e = 1 and not (IL21 = 1 or IL4 = 1 or IL10 = 1) or TBET = 1) and not (IL4 = 1 or GATA3 = 1 or IL21 = 1); otherwise 0
   inputs: TBET (regulates), IFNG (regulates), GATA3 (regulates), IL4 (regulates), IL21 (regulates), IL10 (regulates), IL12e (regulates)
- IFNG: level 1 if (IFNGe = 1 or (IFNG = 1 or TBET = 1) and not (GATA3 = 1 or TGFB = 1)) and not (IL21 = 1 or IL4 = 1 or IL10 = 1); otherwise 0
   inputs: TBET (regulates), IFNG (regulates), GATA3 (regulates), IL4 (regulates), IL21 (regulates), TGFB (regulates), IL10 (regulates), IFNGe (regulates)
- GATA3: level 1 if (IL2 = 1 and IL4 = 1 or GATA3 = 1) and not (TBET = 1 or TGFB = 1 or IL21 = 1 or IFNG = 1); otherwise 0
   inputs: TBET (regulates), IFNG (regulates), GATA3 (regulates), IL2 (regulates), IL4 (regulates), IL21 (regulates), TGFB (regulates)
- IL2: level 1 if (IL2e = 1 or IL2 = 1 and FOXP3 = 0) and not (IFNG = 1 or IL21 = 1 or IL10 = 1 and FOXP3 = 0); otherwise 0
   inputs: IFNG (regulates), IL2 (regulates), IL21 (regulates), FOXP3 (regulates), IL10 (regulates), IL2e (regulates)
- IL4: level 1 if (IL4e = 1 or GATA3 = 1 and (IL2 = 1 or IL4 = 1) and TBET = 0) and not (IFNG = 1 or IL21 = 1); otherwise 0
   inputs: TBET (regulates), IFNG (regulates), GATA3 (regulates), IL2 (regulates), IL4 (regulates), IL21 (regulates), IL4e (regulates)
- RORGT: level 1 if IL21 = 1 and TGFB = 1 and not (TBET = 1 or FOXP3 = 1 or GATA3 = 1); otherwise 0
   inputs: TBET (regulates), GATA3 (regulates), IL21 (regulates), FOXP3 (regulates), TGFB (regulates)
- IL21: level 1 if (IL21e = 1 or IL21 = 1 or RORGT = 1) and not (IFNG = 1 or IL4 = 1 or IL10 = 1 or IL2 = 1); otherwise 0
   inputs: IFNG (regulates), IL2 (regulates), IL4 (regulates), RORGT (regulates), IL21 (regulates), IL10 (regulates), IL21e (regulates)
- FOXP3: level 1 if IL2 = 1 and (TGFB = 1 or FOXP3 = 1) and not (IL21 = 1 or RORGT = 1); otherwise 0
   inputs: IL2 (regulates), RORGT (regulates), IL21 (regulates), FOXP3 (regulates), TGFB (regulates)
- TGFB: level 1 if TGFBe = 1 or (TGFB = 1 or FOXP3 = 1) and IL21 = 0; otherwise 0
   inputs: IL21 (regulates), FOXP3 (regulates), TGFB (regulates), TGFBe (regulates)
- IL10: level 1 if IL10e = 1 or IL10 = 1 and (IFNG = 1 or IL21 = 1 or TGFB = 1 or GATA3 = 1 or IL27e = 1) and INSULIN = 0; otherwise 0
   inputs: IFNG (regulates), GATA3 (regulates), IL21 (regulates), TGFB (regulates), IL10 (regulates), IL10e (regulates), IL27e (regulates), INSULIN (regulates)
- IL12e: level 1 if IL12e = 1; otherwise 0
   inputs: IL12e (regulates)
- IFNGe: level 1 if IFNGe = 1; otherwise 0
   inputs: IFNGe (regulates)
- IL2e: level 1 if IL2e = 1; otherwise 0
   inputs: IL2e (regulates)
- IL4e: level 1 if IL4e = 1; otherwise 0
   inputs: IL4e (regulates)
- IL21e: level 1 if IL21e = 1; otherwise 0
   inputs: IL21e (regulates)
- TGFBe: level 1 if TGFBe = 1; otherwise 0
   inputs: TGFBe (regulates)
- IL10e: level 1 if IL10e = 1; otherwise 0
   inputs: IL10e (regulates)
- IL27e: level 1 if IL27e = 1; otherwise 0
   inputs: IL27e (regulates)
- INSULIN: level 1 if INSULIN = 1; otherwise 0
   inputs: INSULIN (regulates)

This is Sanchez2017 -  Inflammatory responses during acute hyperinsulinemia (SBML model, repository sybila/biodivine-boolean-models).



Sanchez2017 - Inflammatory responses during acute hyperinsulinemia
This model is described in the article:
The CD4+ T cell regulatory network mediates inflammatory responses during acute hyperinsulinemia: a simulation study
Mariana E. Martinez-Sanchez, Marcia Hiriart, Elena R. Alvarez-Buylla
BMC Systems Biology
Abstract:
Obesity is frequently linked to insulin resistance, high insulin levels, chronic inflammation, and alterations in the behaviour of CD4+ T cells. Despite the biomedical importance of this condition, the system-level mechanisms that alter CD4+ T cell differentiation and plasticity are not well understood. We model how hyperinsulinemia alters the dynamics of the CD4+ T regulatory network, and this, in turn, modulates cell differentiation and plasticity. Different polarizing microenvironments are simulated under basal and high levels of insulin to assess impacts on cell-fate attainment and robustness in response to transient perturbations. In the presence of high levels of insulin Th1 and Th17 become more stable to transient perturbations, and their basin sizes are augmented, Tr1 cells become less stable or disappear, while TGF? producing cells remain unaltered. Hence, the model provides a dynamic system-level framework and explanation to further understand the documented and apparently paradoxical role of TGF? in both inflammation and regulation of immune responses, as well as the emergence of the adipose Treg phenotype. Furthermore, our simulations provide new predictions on the impact of the microenvironment in the coexistence of the different cell types, suggesting that in pro-Th1, pro-Th2 and pro-Th17 environments effector and regulatory cells can coexist, but that high levels of insulin severely diminish regulatory cells, especially in a pro-Th17 environment. This work provides a first step towards a system-level formal and dynamic framework to integrate further experimental data in the study of complex inflammatory diseases.